A compound

Properties:
  Formula: Cr
  Exact mass: 51.9405
  Mol weight: 52.00

Pathways:
  Chemical carcinogenesis - DNA adducts (map05204)
  Chemical carcinogenesis - reactive oxygen species (map05208)

Networks:
  ERK signaling (cancer) (nt06210)
  Other MAPK signaling (cancer) (nt06211)
  PI3K signaling (cancer) (nt06214)
  TNF signaling (cancer) (nt06223)
  HIF-1 signaling (cancer) (nt06225)
  KEAP1-NRF2 signaling (cancer) (nt06226)

Name of this compound: Chromium
KEGG compound C06268
Also called: Cr

Comment:
  Chromium and chromium compounds
  Oxidation states: +3, +4, +5, +6

Cross-references:
  CAS: 7440-47-3
  PubChem: 8506
  ChEBI: 28073
  J-GLOBAL: J3.732J
